MNXR194699: methyltransferase cap1

Reaction: S-adenosyl-L-homocysteine + a 5'-end (N(7)-methyl 5'-triphosphoguanosine)-(2'-O-methyl-ribonucleoside) in mRNA = a 5'-end (N(7)-methyl 5'-triphosphoguanosine)-ribonucleoside in mRNA + S-adenosyl-L-methionine
Not balanced or not checked.
EC numbers: 2.1.1.57 (methyltransferase cap1)

The same reaction in each source database:
- Rhea 67020: a 5'-end (N(7)-methyl 5'-triphosphoguanosine)-ribonucleoside in mRNA + S-adenosyl-L-methionine = a 5'-end (N(7)-methyl 5'-triphosphoguanosine)-(2'-O-methyl-ribonucleoside) in mRNA + S-adenosyl-L-homocysteine + H(+)
